MNXR166815: reaction in the MetaNetX namespace

Reaction: a 1,2-diacyl-sn-glycero-3-phospho-L-serine (MNXM1108038) + 2 H2O (WATER) = 2 a carboxylate (MNXM739611) + sn-glycero-3-phospho-L-serine (MNXM741695)
Not balanced or not checked.
Compounds:
- a 1,2-diacyl-sn-glycero-3-phospho-L-serine (MNXM1108038; chebi:57262), C8H11NO10P*2, charge -1, SMILES [*]C(=O)OC[C@H](COP(=O)([O-])OC[C@H]([NH3+])C(=O)[O-])OC([*])=O
- H2O (WATER; mnx:WATER), H2O, charge 0, SMILES [H]O[H]
- a carboxylate (MNXM739611; chebi:29067), CO2*, charge -1, SMILES [*]C(=O)[O-]
- sn-glycero-3-phospho-L-serine (MNXM741695; chebi:64765), C6H13NO8P, charge -1, SMILES [NH3+][C@@H](COP(=O)([O-])OC[C@H](O)CO)C(=O)[O-]

The same reaction in each source database:
- Rhea 32975: a 1,2-diacyl-sn-glycero-3-phospho-L-serine + 2 H2O = sn-glycero-3-phospho-L-serine + 2 a carboxylate + 2 H(+)
